Secondary Metabolites: enterobacterial common antigen biosynthesis 2 (PW002045)

Organism: Escherichia coli K-12 MG1655
Source: ECMDB

Proteins
4-alpha-L-fucosyltransferase (wecF, b4481, P56258); Lipopolysaccharide biosynthesis protein rffA (rffA, b3791, P27833); Lipopolysaccharide biosynthesis protein rffC (rffC, b3790, P27832); Probable UDP-N-acetyl-D-mannosaminuronic acid transferase (wecG, b3794, P27836); Protein wzxE (wzxE, b3792, P0AAA7); Undecaprenyl-phosphate alpha-N-acetylglucosaminyl 1-phosphate transferase (wecA, b3784, P0AC78); dTDP-glucose 4,6-dehydratase 2 (rffG, b3788, P27830)

Metabolites
dTDP-thomosamine; Acetyl-CoA; Coenzyme A; Glucose 1-phosphate; Hydrogen ion; L-Glutamate; Magnesium; N-acetyl-α-D-glucosaminyl-diphospho-ditrans,octacis-undecaprenol; NAD; Oxoglutaric acid; Pyridoxal 5'-phosphate; TDP-Fuc4NAc; Thymidine 5'-triphosphate; Undecaprenyl-diphospho N-acetylglucosamine-N-acetylmannosaminuronate-N-acetamido-4,6-dideoxy-D-galactose; Undecaprenyl-diphospho-N-acetylglucosamine-N-acetylmannosaminuronate; Uridine 5'-diphosphate; Uridine 5'-monophosphate; Uridine diphosphate-N-acetylglucosamine; Water; dTDP; dTDP-D-Glucose